The Omp50 Porin (Omp50 Porin) Family (TC 1.B.60)
================================================

Transporter Classification Database family. Class 1: Channels/Pores; subclass 1.B: β-Barrel Porins. Superfamily: 50 Porin Outer Membrane Pore-forming Protein I (OMPP-I) Superfamily. 10 transport systems.

1.B.60.1.1  The outer membrane, monomeric, large conductance, cation-selective Omp50 porin of 453 aas (Bolla et al. 2000).
  Example: Omp50 of Campylobacter jejuni (Q0P986) [ε-Proteobacteria]
  Substrates: cation
  Protein: omp50 (Q0P986) - 50 kDa outer membrane protein - Campylobacter jejuni subsp. jejuni serotype O:2 (strain NCTC 11168)

1.B.60.1.2  Putative outer membrane porin, Despr_2770
  Example: Omp of Desulfobulbus propionicus (E8RCF8) [δ-Proteobacteria]
  Substrates: molecule
  Protein: E8RCF8 - Putative uncharacterized protein - Desulfobulbus propionicus (strain ATCC 33891 / DSM 2032 / 1pr3) - 1 TMS

1.B.60.1.3  Putative outer membrane porin, Shew185-0459
  Example: Omp of Shewanella baltica (A6WII8) [γ-Proteobacteria]
  Substrates: molecule
  Protein: A6WII8 - Putative uncharacterized protein - Shewanella baltica (strain OS185)

1.B.60.1.4  Putative outer membrane porin, Glov_2218
  Example: Omp of Geobacter lovleyi (B3E4B3) [δ-Proteobacteria]
  Substrates: molecule
  Protein: B3E4B3 - Putative uncharacterized protein - Geobacter lovleyi (strain ATCC BAA-1151 / DSM 17278 / SZ) - 1 TMS

1.B.60.1.5  Putative outer membrane porin Rfer_3633
  Example: Omp of Rhodoferax ferrireducens (Q21SB8) [β-Proteobacteria]
  Substrates: molecule
  Protein: Q21SB8 - Putative uncharacterized protein - Rhodoferax ferrireducens (strain DSM 15236 / ATCC BAA-621 / T118) - 1 TMS

1.B.60.1.6  Putative outer membrane porin, Flexsi_1177
  Example: Omp of Flexistipes sinusarabici (F8E6J5) [Deferribacteres]
  Substrates: molecule
  Protein: F8E6J5 - Putative uncharacterized protein - Flexistipes sinusarabici (strain DSM 4947 / MAS 10) - 1 TMS

1.B.60.1.7  Putative outer membrane porin
  Example: Omp of Anaeromyxobacter dehalogenans (Q2IPL5) [δ-Proteobacteria]
  Substrates: molecule
  Protein: Q2IPL5 - Putative uncharacterized protein - Anaeromyxobacter dehalogenans (strain 2CP-C) - 1 TMS

1.B.60.1.8  Putative outer membrane porin
  Example: Omp of Caminibacter mediatlanticus (A6DB68) [ε-Proteobacteria]
  Substrates: molecule
  Protein: A6DB68 - Putative uncharacterized protein - Caminibacter mediatlanticus TB-2

1.B.60.1.9  Putative outer membrane porin
  Example: Omp of Haliangium ochraceum (D0LXF9) [δ-Proteobacteria]
  Substrates: molecule
  Protein: D0LXF9 - Putative uncharacterized protein - Haliangium ochraceum (strain DSM 14365 / JCM 11303 / SMP-2) - 1 TMS

1.B.60.1.10  Uncharacterized protein of 443 aas and 1 N-terminal TMS.
  Example: UP of Bdellovibrio bacteriovorus
  Protein: BD_RS02270 (Q6MQH3) - Putative outer membrane protein - Bdellovibrio bacteriovorus (strain ATCC 15356 / DSM 50701 / NCIB 9529 / HD100)